DNM1 (Homo sapiens): relations recorded in Comparative Toxicogenomics Database
Gene-to-gene relations here were derived automatically, often by joining two papers through a shared chemical. They need not mean that one gene acts on the other.

DNM1 has its expression controlled by BMAL1 [PMID 29061316]; NAT10 [PMID 35877022]; PPARA [PMID 19710929]; TGFB1 [PMID 30165855].
DNM1 is affected by (+)-epicatechin-3-O-gallate; (-)-epigallocatechin 3-gallate; 17beta-estradiol [PMID 30165855]; FR900359 [PMID 37730182]; N(alpha)-methyl-L-tryptophan [PMID 31054353]; aflatoxin B1 [PMID 27153756, 32234424]; all-trans-retinoic acid [PMID 17045167, 33167477]; aristolochic acid A [PMID 33212167]; benzo[a]pyrene [PMID 32234424]; bisphenol A [PMID 27685785, 29275510, 31601247, 31629898]; butyric acid [PMID 34581912]; calcitriol [PMID 26485663]; cisplatin [PMID 27392435]; cyclosporin A [PMID 27989131]; deguelin [PMID 33512557]; doxorubicin [PMID 29803840]; enilconazole [PMID 32201337]; entinostat [PMID 27188386]; ethylparaben [PMID 37690743]; gallic acid [PMID 34408198]; gallocatechin; hydrogen peroxide; isotretinoin [PMID 20436886]; ivermectin [PMID 32959892]; phenol red [PMID 31629898].
DNM1 is affected by pirinixic acid [PMID 19710929]; rotenone [PMID 33512557]; silver molecular entity [PMID 29703973]; sunitinib [PMID 31533062]; thifluzamide [PMID 33512557]; valproic acid [PMID 21427059, 23179753, 25979313, 27188386, 29154799].